Organism: Petroselinum crispum (Parsley) (Petroselinum hortense)

Sub-pathway: L-homocysteine from S-adenosyl-L-homocysteine
Step 1 of 1: Adenosylhomocysteinase, gene SAHH, UniProt Q01781, EC 3.13.2.1
  S-adenosyl-L-homocysteine + H2O = L-homocysteine + adenosine [RHEA:21708]
  Cofactors: NAD(+)
  Function: Adenosylhomocysteine is a competitive inhibitor of S-adenosyl-L-methionine-dependent methyl transferase reactions; therefore adenosylhomocysteinase may play a key role in the control of methylations via regulation of the intracellular concentration of adenosylhomocysteine.

Pathway: L-homocysteine biosynthesis (amino-acid biosynthesis) in Petroselinum crispum (Parsley) (Petroselinum hortense).
